dTDP-glucose:NAD+ 6-oxidoreductase
KEGG reaction R11471

Equation
dTDP-glucose + 2 NAD+ + H2O <=> dTDP-D-glucuronate + 2 NADH + 2 H+

Compounds
- H2O (C00001, H2O)
- NAD+ (C00003, C21H28N7O14P2)
- NADH (C00004, C21H29N7O14P2)
- H+ (C00080, H)
- dTDP-glucose (C00842, C16H26N2O16P2)
- dTDP-D-glucuronate (C06017, C16H24N2O17P2)

Substrate-product pairs
- dTDP-glucose / dTDP-D-glucuronate (RC00291)

Pathways
- Polyketide sugar unit biosynthesis (map00523)
- Biosynthesis of secondary metabolites (map01110)

Enzymes
- (EC 1.1.1.-)

Orthologs
- dTDP-alpha-D-glucose dehydrogenase (calS8, atmS8, K21331)
